MNXR146033: reaction in the MetaNetX namespace

Reaction: H(+) + ADP + a 1-phosphatidyl-1D-myo-inositol 3,4-bisphosphate = ATP + a 1-phosphatidyl-1D-myo-inositol 3-phosphate
Mass and charge balanced.
Compounds:
- H(+) (MNXM1; mnx:PROTON), H, charge 1, SMILES [H+]
- ADP (MNXM40333; chebi:456216), C10H12N5O10P2, charge -3, SMILES NC1=NC=NC2=C1N=CN2[C@@H]1O[C@H](COP(=O)([O-])OP(=O)([O-])[O-])[C@@H](O)[C@H]1O
- a 1-phosphatidyl-1D-myo-inositol 3,4-bisphosphate (MNXM732415; metacycM:1-PHOSPHATIDYL-1D-MYO-INOSITOL-34-BISPH), C11H14O19P3*2, charge -5, SMILES [*]C(=O)OC[C@H](COP(=O)([O-])O[C@H]1[C@H](O)[C@@H](O)[C@H](OP(=O)([O-])[O-])[C@@H](OP(=O)([O-])[O-])[C@H]1O)OC([*])=O
- ATP (MNXM3; chebi:30616), C10H12N5O13P3, charge -4, SMILES NC1=NC=NC2=C1N=CN2[C@@H]1O[C@H](COP(=O)([O-])OP(=O)([O-])OP(=O)([O-])[O-])[C@@H](O)[C@H]1O
- a 1-phosphatidyl-1D-myo-inositol 3-phosphate (MNXM726040; metacycM:CPD-177), C11H15O16P2*2, charge -3, SMILES [*]C(=O)OC[C@H](COP(=O)([O-])O[C@@H]1[C@H](O)[C@H](OP(=O)([O-])[O-])[C@@H](O)[C@H](O)[C@H]1O)OC([*])=O
EC numbers: 2.7.1

The same reaction in each source database:
- MetaCyc RXN-10957: a 1-phosphatidyl-1D-myo-inositol 3-phosphate + ATP = a 1-phosphatidyl-1D-myo-inositol 3,4-bisphosphate + ADP + H+
